AP3M2 (Homo sapiens): relations recorded in Comparative Toxicogenomics Database
This database curates links between chemicals and genes. Its gene-to-gene pairs are inferred by rule, often only because both genes are linked to the same chemical, so the cited papers may not show a direct effect.

AP3M2 has its expression controlled by INS [PMID 28628672]; NOG [PMID 27188386].
AP3M2 is affected by 17beta-estradiol [PMID 20660070]; 3-isobutyl-1-methyl-7H-xanthine [PMID 28628672]; 4,4'-sulfonyldiphenol [PMID 28628672]; 5-aza-2'-deoxycytidine [PMID 23300844]; N(alpha)-methyl-L-tryptophan [PMID 31054353]; aflatoxin B1 [PMID 19770486, 22100608]; all-trans-retinoic acid [PMID 33167477]; alpha phellandrene [PMID 25075043]; benzene [PMID 19162166]; benzo[a]pyrene [PMID 22228805, 27901495, 32234424]; bisphenol A [PMID 31601247]; cisplatin [PMID 23300844, 27392435, 27594783]; cyclosporin A [PMID 20106945, 27989131]; dexamethasone [PMID 28628672]; dorsomorphin [PMID 27188386]; ethyl methanesulfonate [PMID 23649840]; fulvestrant [PMID 31601247]; indometacin [PMID 28628672]; methyl methanesulfonate [PMID 23649840]; nickel atom [PMID 24768652, 25583101]; paracetamol [PMID 26690555, 29067470, 33387578]; progesterone [PMID 20660070]; quercetin [PMID 21632981]; sodium arsenite [PMID 17879257, 29361514]; sunitinib [PMID 31533062].
AP3M2 is affected by tunicamycin [PMID 29453283]; valproic acid [PMID 15901671, 21427059, 26272509, 27188386, 29154799].